MNXR102365: Phosphatidate phosphatase (n-C18 2)

Reaction: 1,2-Diacyl-sn-glycerol (dioctadec-9-12-dienoyl, n-C18 2) (MNXM147347) + phosphate (MNXM9) = 1,2-dioctadec-9-12-dienoyl-sn-glycerol 3-phosphate (MNXM147354) + H2O (WATER)
Not balanced or not checked.
Compounds:
- 1,2-Diacyl-sn-glycerol (dioctadec-9-12-dienoyl, n-C18 2) (MNXM147347; biggM:12dgr182_9_12)
- phosphate (MNXM9; chebi:43474), HO4P, charge -2, SMILES [H]OP(=O)([O-])[O-]
- 1,2-dioctadec-9-12-dienoyl-sn-glycerol 3-phosphate (MNXM147354; biggM:pa182_9_12)
- H2O (WATER; mnx:WATER), H2O, charge 0, SMILES [H]O[H]

The same reaction in each source database:
- BiGG PAPA182_9_12 (Phosphatidate phosphatase (n-C18 2)): Phosphate + 1,2-Diacyl-sn-glycerol (dioctadec-9-12-dienoyl, n-C18 2) = H2O H2O + 1,2-dioctadec-9-12-dienoyl-sn-glycerol 3-phosphate
